Organism: Homo sapiens
Source: GPCRdb, functional category of intercellular communication
Parent category: receptor

Members (80):
- GPR101, GPR12, GPR132, GPR135, GPR139, GPR141, GPR142, GPR146, GPR148, GPR149, GPR15, GPR150, GPR151, GPR152, GPR153, GPR160, GPR161, GPR162, GPR17, GPR171, GPR173, GPR174, GPR176, GPR182, GPR183, GPR19, GPR20, GPR21, GPR22, GPR25, GPR26, GPR27, GPR3, GPR31, GPR32, GPR33, GPR34, GPR35, GPR37, GPR37L1, GPR39, GPR4, GPR45, GPR50, GPR52, GPR6, GPR61, GPR62, GPR63, GPR65
- GPR68, GPR75, GPR78, GPR82, GPR83, GPR84, GPR85, GPR87, GPR88, LGR4, LGR5, LGR6, MAS1, MAS1L, MRGPRD, MRGPRE, MRGPRF, MRGPRG, MRGPRX1, MRGPRX2, MRGPRX3, MRGPRX4, P2RY10, P2RY8, TAAR2, TAAR3P, TAAR5, TAAR6, TAAR8, TAAR9

Category: class a rhodopsin orphan class a orphans